XMP biosynthesis via salvage pathway in Enterobacter sp. (strain 638)

Class: Purine metabolism

Sub-pathway: XMP from xanthine
Step 1 of 1: Xanthine-guanine phosphoribosyltransferase, gene gpt (Ent638_0764), UniProt A4W6X0, EC 2.4.2.-, 2.4.2.22
  guanine + 5-phospho-alpha-D-ribose 1-diphosphate => GMP + diphosphate [RHEA:25424]
  xanthine + 5-phospho-alpha-D-ribose 1-diphosphate => XMP + diphosphate [RHEA:10800]
  hypoxanthine + 5-phospho-alpha-D-ribose 1-diphosphate => IMP + diphosphate [RHEA:17973]
  Cofactors: Mg(2+)
  Location: Cell inner membrane; Peripheral membrane protein
  Function: Purine salvage pathway enzyme that catalyzes the transfer of the ribosyl-5-phosphate group from 5-phospho-alpha-D-ribose 1-diphosphate (PRPP) to the N9 position of the 6-oxopurines guanine and xanthine to form the corresponding ribonucleotides GMP (guanosine 5'-monophosphate) and XMP (xanthosine 5'-monophosphate), with the release of PPi. To a lesser extent, also acts on hypoxanthine.
  Evidence for the pathway: by sequence model
